Operon: queE
Species: Escherichia coli K-12 MG1655
Database: RegulonDB 14.5
Location: 2904747-2905418, reverse strand
Promoter sequences: the transcription start is the capital letter

Genes in order:
1. queE (b2777): putative 7-carboxy-7-deazaguanine synthase QueE

Transcription units:
- queE; activated by PhoP-phosphorylated. Unrated evidence, PMID 27471053.
